SHC1: pathway-derived functional interactions
Reactome functional interaction network. Organism: Homo sapiens.

SHC1 acts on [activation, catalysis] KRAS, NRAS.
SHC1 acts on [activation, same complex, shared input] IGF1, IGF1R, PIK3CA, PIK3R1.
SHC1 acts on [activation] AKT1, CDK4, CREB1, IKZF3, MAP2K1, MAP2K2, MAPK11, MAPK14, MAPK8, MAPK9, MTOR, PRKCD, PRKCZ, PRKD1, SGMS1, SMPD1, UGCG.
SHC1 acts on [catalysis, same complex, shared input] RAC1.
SHC1 acts on and is acted on by [activation, catalysis, same complex, shared input] LAT, MAPK3.
SHC1 acts on and is acted on by [activation, same complex, shared input] HBEGF, JAK2, MAPK1.
SHC1 acts on and is acted on by [catalysis, same complex, shared input] BTK, GRAP2, ITK, LCP2, PLCG1, PLCG2, TEC, VAV1, VAV2, VAV3.
SHC1 acts on and is inhibited (-) by [activation, inhibition, same complex, shared input] GAB2, GRB10, INPP5D, RASA1.
SHC1 acts on and is inhibited (-) by [activation, inhibition, shared input] SPRY2.
SHC1 acts on and is inhibited (-) by [activation, inhibition] DOK2, SPRY1, SPRY4.
SHC1 inhibits (-) [activation, inhibition, same complex, same reaction, shared input] INS.
SHC1 inhibits (-) [inhibition, same complex, shared input] IRS1.
SHC1 inhibits and is inhibited by (-) [inhibition, same complex, same reaction, shared input] INSR.
SHC1 is acted on by [activation, catalysis, same complex, shared input] IL2RB, IL3RA, IL4R, LCK, LYN, SYK.
SHC1 is acted on by [activation, catalysis] B2M, IGHE, PDGFRA.
SHC1 is acted on by [activation, predicted] KDR.
SHC1 is acted on by [activation, same complex, same reaction, shared input] EPO.
SHC1 is acted on by [activation, same complex, shared input] CSF2RB, CSK, EGF, EGFR, EPOR, ERBB4, IL2, IL2RG, IL3, IL4, ITGB1, JAK1, NGF, NGFR, NTF3, SRC.
SHC1 is acted on by [activation, same reaction] FLT4, VEGFC, VEGFD.
SHC1 is acted on by [activation] AGTR2, BASH, BCR/ABL FUSION, BLNK, C-ERBB-3, CD247, CD3D, CD3E, CD3G, CD4, CD79A, CD79B, CD8A, CD8B, CTF1, DLG4, FCER1A, FCER1G, FCERI, GNAI1, GNB1, GNG2, GNGT1, HER2, HLA-A, HLA-DRA, HLA-DRB1, IGF-I, IL6R, KIT, KITLG, LIF, LRPPRC, MPL, MS4A2, PTEN, PTPN2, RHOA, S1PR1, TFF1, TFF2, TFF3, TGFBR1, TGFBR2, THPO, TRAV3, TRB, VEGF, VEGFR1, YWHAH, ZAP70.
SHC1 is acted on by [catalysis, inhibition, same complex, same reaction, shared input] GRB2, SOS1.
SHC1 is acted on by [catalysis, same complex, shared input] FYN, IL15, IL2RA, IL5RA, PDGFRB.
SHC1 is acted on by [catalysis] CXCL8, CXCR1, CXCR2, HLA-E, IGHV, IGHV1-2, IGHV1-46, IGHV1-69, IGHV2-5, IGHV2-70, IGHV3-11, IGHV3-13, IGHV3-23, IGHV3-30, IGHV3-33, IGHV3-48, IGHV3-53, IGHV3-7, IGHV3-9, IGHV4-34, IGHV4-39, IGHV4-59, IGHV7-81, IGKC, IGKV1-12, IGKV1-16, IGKV1-17, IGKV1-33, IGKV1-39, IGKV1-5, IGKV1D-12, IGKV1D-16, IGKV2-29, IGKV2-30, IGKV2D-28, IGKV2D-30, IGKV2D-40, IGKV3-11, IGKV3-15, IGKV3-20, IGKV3D-20, IGKV4-1, IGKV5-2, IGLC1, IGLC2, IGLC3, IGLC6, IGLC7, IGLV, IGLV1-40, IGLV1-44, IGLV1-47, IGLV1-51, IGLV2-11, IGLV2-14, IGLV2-23, IGLV2-8, IGLV3-1, IGLV3-19, IGLV3-21, IGLV3-25, IGLV3-27, IGLV6-57, IGLV7-43, IL10RA, IL11RA, IL12RB1, IL12RB2, IL13RA1, IL13RA2, IL20RA, IL21, IL23A, IL6ST, KLRC2, KLRD1, KLRK1, PDGFA, PDGFD, PRKCA, TREM2, TYROBP, V1-11, V1-13, V1-16, V1-20, V1-3, V1-5, V1-7, V1-9, V2-11, V2-15, V2-17, V2-19, V2-8, V3-2, V3-3, V3-4, V4-1, V4-2, V4-6, V5-1, V5-4, V5-6.
SHC1 is acted on by [expression control, same complex, shared input] ESR1, STAT3.
SHC1 is acted on by [expression control] E2F4, FOS, IRF3, MAX, NFYA, NFYB, SP1, TCF7L2.
SHC1 is functionally linked, without direction, to [activation, catalysis, inhibition] HRAS.
SHC1 is functionally linked, without direction, to [same complex, same reaction, shared input] ANGPT1, BDNF, GAB1, IRS2, TEK.
SHC1 is functionally linked, without direction, to [same complex, shared input] ALK, ALKAL2, APBB1IP, AREG, ARTN, ATIC, BTC, CBL, CDC37, CRKL, CSF1, CSF1R, CSF2, CSF2RA, CSF3, CSF3R, EFNA1, EFNB1, EFNB2, EFNB3, ELE1-RET, EPGN, EPHA2, EPHB1, ERBB2, ERBB3, EREG, FGF1, FGF10, FGF16, FGF17, FGF18, FGF19, FGF2, FGF20, FGF22, FGF23, FGF3, FGF4, FGF5, FGF6, FGF7, FGF8, FGF9, FGFR1, FGFR2, FGFR3, FGFR4, FN1, FRS2, GAB3, GDNF, GFRA1, GFRA2, GFRA3, GFRA4, HCK, HGF, HSP90AA1, IGF2, IL15RA, IL34, IL5, INPPL1, ITGA2B, ITGA5, ITGA6, ITGB3, ITGB4, JAK3, KL, KLB, LAT2, MET, NPM1, NRG1, NRG2, NRG4, NRTN, NTF4, NTRK1, NTRK2, NTRK3, PAK1, PAK2, PDGFB, PELP1, PIK3CB, PIK3CD, PIK3R2, PSPN, PTPN1, RACK1, RAP1A, RAP1B, RAPGEF1, RET, SDC2, SOS2, STAT1, TFG, TGFA, THOC5, TLN1, TYK2, YES1, YWHAZ.
SHC1 is functionally linked, without direction, to [same complex] PTPN6.
SHC1 is functionally linked, without direction, to [same reaction] RAF1, S1PR3, SOCS3.
SHC1 is functionally linked, without direction, to [shared input] FRS3.
SHC1 is inhibited by (-) [activation, inhibition] DOK1.
SHC1 is inhibited by (-) [inhibition, same complex, shared input] PTPN11, PTPN12.